Function of LncRNAs in diabetes-related renal inflammation and fibrosis
Effects of metabolic memory on inflammation and fibrosis associated with diabetic kidney disease: an epigenetic perspective. Wen Zheng, et al. Clin Epigenetics. 2021;13:87. PMC8061201, F2

Function of LncRNAs in diabetes-related renal inflammation and fibrosis. LncRNAs can regulate the expression of adjacent and distal genes by various biological mechanisms in DKD. As shown above, a LncRNAs promote the binding of H3K4me3 or H3K27me3 to the gene promoter to affect its expression via recruiting chromatin remodeling complexes such as PRC2 and MLL1. LncRNAs bind transcription factors or cofactors to affect the transcription of target genes as scaffolds: b LncRNAs regulate NLRP3 inflammasome signaling pathway by interacting with p50, the subunit of NF-κB; c LncRNA MALAT1 accelerates β-catenin nuclear accumulation through physical binding to SRSF1, and thus feedback to promote the expression of LncRNA MALAT1 and contribute to renal fibrosis; d LncRNAs also act as regulators of inflammation via directly interaction with Egr-1. In addition, e LncRNAs located in the cell cytoplasm regulate gene expression by acting as molecular sponges and competitively binding to miRNA. EED, embryonic ectoderm development; PRC2, polycomb repressive complex 2; SUZ12, PRC2 subunit; MLL1, mixed-lineage leukemia 1; Egr‐1, early growth response protein 1

Automatic matches of the figure's words to Homo sapiens gene names (unchecked): NLRP3, CTNNB1, MALAT1, EGR1
Automatic matches of the figure's words to Mus musculus gene names (unchecked): Nlrp3, Eed, Ctnnb1, Malat1, Egr1
